gamma-L-glutamyl-L-alaninol + H2O = L-alaninol + L-glutamate
Rhea reaction RHEA:45768

Left side:
- gamma-L-glutamyl-L-alaninol [N-(γ-L-glutamyl)-L-alaninol zwitterion]: CHEBI:85421; formula C8H16N2O4, charge 0; SMILES C[C@@H](CO)NC(=O)CC[C@H]([NH3+])C(=O)[O-]
- H2O [water]: CHEBI:15377; formula H2O, charge 0; SMILES O
Right side:
- L-alaninol [(S)-2-aminopropan-1-ol(1+)]: CHEBI:85422; formula C3H10NO, charge 1; SMILES C[C@H]([NH3+])CO
- L-glutamate [L-glutamate(1−)]: CHEBI:29985; formula C5H8NO4, charge -1; SMILES [NH3+][C@@H](CCC(=O)[O-])C(=O)[O-]
Reaction SMILES (left to right): C[C@@H](CO)NC(=O)CC[C@H]([NH3+])C(=O)[O-].[H]O[H]>>C[C@H]([NH3+])CO.[NH3+][C@@H](CCC(=O)[O-])C(=O)[O-]
Status: approved, chemically balanced.
Cross-references: MetaCyc RXN-8942

Enzymes curated in Swiss-Prot (1 proteins, 1 organisms):
- Pseudomonas sp: ipuF, Gamma-glutamyl-L-1-hydroxyisopropylamide hydrolase (Q936S7; experimental; PMID:11976110)

Literature: PMID:11976110
